Type: phenotype
Organism: Homo sapiens

Targets:
1. [this phenotype] up-regulates Axonal_growth_cone_formation (phenotype) (indirect). PMID 21106647
2. [this phenotype] up-regulates Dendritic_spine_morphogenesis (phenotype) (indirect). PMID 14684878
3. [this phenotype] up-regulates Macropinosomes formation (phenotype) (indirect). PMID 39000072
4. [this phenotype] up-regulates Platelet_morphogenesis (phenotype) (indirect). PMID 27871158
5. [this phenotype] down-regulates LATS1 (indirect). PMID 23450633
6. [this phenotype] down-regulates LATS1/2 (protein family) (indirect). PMID 23450633
7. [this phenotype] down-regulates LATS2 (indirect). PMID 23450633
8. [this phenotype] down-regulates Platelet_degranulation (phenotype) (indirect). PMID 23805129
9. [this phenotype] down-regulates the activity of AIIB/b3 integrin (complex) by relocalization. PMID 27871158

Regulator: F-actin_assembly
Identifier: SIGNOR-PH18